Automatic matches of the figure's words to Homo sapiens gene names (unchecked): DOCK3, FYN, NCK1, RANBP9, SIRPA, DOK5, NTRK2, PTPN11, FRS3, TRAF6, FRS2, NCK2, SH2B2, SORT1, CRTC1, NGFR, GRB2, RAC1, GRIA2, TIAM1, PPP2CA, PIK3R2, BDNF, PIK3R1, GRIP1, CREB1, CPE, GABRB3

Caption: Only the PPIs that are predicted with novel activation/inhibition relationships are illustrated, and the other PPIs in BDNF signalling pathway are omitted. The green line stands for activation and the red line stands for inhibition.
Paper: Multi-label ℓ2-regularized logistic regression for predicting activation/inhibition relationships in human protein-protein interaction networks. Suyu Mei, et al. Sci Rep. 2016;6:36453. PMC5098220, F1
Pathway figure: Multi-label ℓ2-regularized logistic regression for predicting activation/inhibition relationships in human protein-protein interaction networks
